Abcc9 mouse PMID:19797704
GO-CAM causal activity model. Organism: Mus musculus.
Gene products: Abcc9

Activities:
1. activity of Abcc9 [PMID 19797704]
   occurs in: mitochondrion [PMID 19797704]
   is causally upstream of or within response to xenobiotic stimulus [PMID 19797704]
2. activity of Abcc9 [PMID 19797704]
   occurs in: mitochondrion [PMID 19797704]
3. activity of Abcc9 [PMID 19797704]
   occurs in: heart [PMID 19797704]